Nogales2020 - Genome-scale metabolic network of Pseudomonas putida (iJN1462) (BioModels BIOMD0000001093): Transport reactions (part 4 of 7)
Organism: Pseudomonas putida
826 reactions and 461 genes.
The model assigns no subsystems; reactions are grouped by the KEGG pathway of their KEGG reaction, so a group may be only a fragment of its pathway.

reaction | equation | compartment | EC | gene rule | PMID
MPTG2: Murein polymerizing transglycosylase 2 (three linked units) | Two linked disacharide pentapeptide murein units (uncrosslinked, middle of chain) [periplasm] + Undecaprenyl-diphospho-N-acetylmuramoyl-(N-acetylglucosamine)-L-ala-D-glu-meso-2,6-diaminopimeloyl-D-ala-D-ala [cytosol] -> H+ [cytosol] + Three linked disacharide pentapeptide murein units (uncrosslinked, middle of chain) [periplasm] + Undecaprenyl diphosphate [cytosol] | several | - | (pbpC [PP_0572] and ftsW [PP_1336] and murJ [PP_0601]) or (mrcB [PP_4683] and ftsW [PP_1336] and murJ [PP_0601]) or (mrcA [PP_5084] and ftsW [PP_1336] and murJ [PP_0601]) or (mtgA [PP_5107] and ftsW [PP_1336] and murJ [PP_0601]) | -
MSO3tex: Methanesulfonate transport via diffusion (extracellular to periplasm) | Methanesulfonate [extracellular space] <-> Methanesulfonate [periplasm] | several | - | oprE [PP_0234] | -
MSO3abcpp: Methanesulfonate transport via ABC system (periplasm) | ATP [cytosol] + H2O [cytosol] + Methanesulfonate [periplasm] -> ADP [cytosol] + H+ [cytosol] + Methanesulfonate [cytosol] + Phosphate [cytosol] | several | - | (tauA [PP_0233] and tauB-II [PP_0232] and tauC [PP_0231]) or (ssuA [PP_0237] and ssuB [PP_0240] and ssuC [PP_0239]) | -
NACtex: Nicotinic acid transport via diffusion (extracellular to periplasm) | Nicotinate [extracellular space] <-> Nicotinate [periplasm] | several | - | nicP-II [PP_3939] | -
NACt1pp: Nicotinic acid transport via proton symport  periplasm | H+ [periplasm] + Nicotinate [periplasm] <-> H+ [cytosol] + Nicotinate [cytosol] | several | - | nicT [PP_3940] | -
NADH16pp: NADH dehydrogenase (ubiquinone-8 & 3 protons) (periplasm) | 4 H+ [cytosol] + NADH [cytosol] + Ubiquinone-8 [cytosol] -> 3 H+ [periplasm] + NAD+ [cytosol] + Ubiquinol-8 [cytosol] | several | 1.6.5.3 | nuoA [PP_4119] and nuoB [PP_4120] and nuoC [PP_4121] and nuoE [PP_4122] and nuoF [PP_4123] and nuoG [PP_4124] and nuoH [PP_4125] and nuoI [PP_4126] and nuoJ [PP_4127] and nuoK [PP_4128] and nuoL [PP_4129] and nuoM [PP_4130] and nuoN [PP_4131] | -
NAt3_1p5pp: Sodium proton antiporter (H:NA is 1.5) (periplasm) | 3 H+ [periplasm] + 2 Sodium [cytosol] -> 3 H+ [cytosol] + 2 Sodium [periplasm] | several | - | nhaB [PP_4031] | -
NAt3pp_copy1: Sodium transport out via proton antiport (cytoplasm to periplasm) | H+ [periplasm] + Sodium [cytosol] <-> H+ [cytosol] + Sodium [periplasm] | several | - | PP_1587 or nhaP [PP_4974] | -
NAt3_2pp: Sodium proton antiporter (H:NA is 2) (periplasm) | 2 H+ [periplasm] + Sodium [cytosol] -> 2 H+ [cytosol] + Sodium [periplasm] | several | - | nhaA-I [PP_1132] or nhaA-II [PP_3958] | -
NAt3pp_copy2: Sodium transport out via proton antiport (cytoplasm to periplasm) | H+ [periplasm] + Sodium [cytosol] -> H+ [cytosol] + Sodium [periplasm] | several | - | mrpAB [PP_2230] and mrpC [PP_2229] and mrpD [PP_2228] and mrpE [PP_2227] and mrpF [PP_2226] and mrpG [PP_2225] | -
NAtex: Sodium transport via diffusion (extracellular to periplasm) | Sodium [extracellular space] <-> Sodium [periplasm] | several | - | - | -
NCBMPTStex: Carbamoylputrescine transport via diffusion  extracellular to periplasm | N-Carbamoylputrescine [extracellular space] <-> N-Carbamoylputrescine [periplasm] | several | - | - | -
NCBMPTSabcpp: Carbamoylputrescine transport via ABC system  periplasm | N-Carbamoylputrescine [periplasm] + ATP [cytosol] + H2O [cytosol] -> N-Carbamoylputrescine [cytosol] + ADP [cytosol] + H+ [cytosol] + Phosphate [cytosol] | several | - | - | -
NH4t3pp: Ammonia transport out via proton antiport | H+ [periplasm] + Ammonium [cytosol] -> H+ [cytosol] + Ammonium [periplasm] | several | - | cvrA [PP_5066] | -
NH4tex: Ammonia transport via diffusion (extracellular to periplasm) | Ammonium [extracellular space] <-> Ammonium [periplasm] | several | - | - | -
NH4tpp: Ammonia reversible transport (periplasm) | Ammonium [periplasm] <-> Ammonium [cytosol] | several | - | amtB [PP_5233] or PP_2106 | -
NO2tex: Nitrite transport via diffusion (extracellular to periplasm) | Nitrite [extracellular space] <-> Nitrite [periplasm] | several | - | - | -
NO2t2rpp: Nitrite transport in via proton symport, reversible (periplasm) | H+ [periplasm] + Nitrite [periplasm] <-> H+ [cytosol] + Nitrite [cytosol] | several | - | yfdC [PP_1156] or nasA [PP_2092] | -
NO3tex: Nitrate transport via diffusion (extracellular to periplasm) | Nitrate [extracellular space] <-> Nitrate [periplasm] | several | - | - | -
NO3t2pp: Nitrate transport in via proton symport (periplasm) | H+ [periplasm] + Nitrate [periplasm] -> H+ [cytosol] + Nitrate [cytosol] | several | - | nasA [PP_2092] | -
NO3abcpp: Nitrate transport via ABC system (periplasm) | ATP [cytosol] + H2O [cytosol] + Nitrate [periplasm] -> ADP [cytosol] + H+ [cytosol] + Nitrate [cytosol] + Phosphate [cytosol] | several | 3.6.3.26 | (PP_0207 and tauB-I [PP_0209] and PP_0208) or (PP_3636 and PP_3637 and PP_3635) | -
NONAtexi: Nonanoate transport via diffusion  extracellular to periplasm | Nonanoate [extracellular space] -> Nonanoate [periplasm] | several | - | PP_1689 | -
FACOAL90t2pp: Fatty acid  CoA ligase  nonanoic acid transport via vectoral Co A coupling | ATP [cytosol] + CoA [cytosol] + H+ [periplasm] + Nonanoate [periplasm] -> AMP [cytosol] + H+ [cytosol] + Nonanoyl CoA [cytosol] + Diphosphate [cytosol] | several | - | PP_2213 or (fadD-I [PP_4549] or fadD-II [PP_4550]) | -
NOtex: Nitric oxide transport via diffusion (extracellular to periplasm) | Nitric oxide [extracellular space] <-> Nitric oxide [periplasm] | several | - | - | -
NOtpp: NO transport (diffusion) | Nitric oxide [periplasm] <-> Nitric oxide [cytosol] | several | - | - | -
O2tex: Oxygen transport via diffusion (extracellular to periplasm) | O2 [extracellular space] <-> O2 [periplasm] | several | - | PP_s0001 | -
O2tpp: O2 transport via diffusion (periplasm) | O2 [periplasm] <-> O2 [cytosol] | several | - | PP_s0001 | -
OAAtex: Oxaloacetate transport via diffusion extracellular to periplasm | Oxaloacetate [extracellular space] <-> Oxaloacetate [periplasm] | several | 5.3.2.2 | - | -
OAAt2_2pp: Oxaloacetate transport via proton symport 2 H  periplasm | 2 H+ [periplasm] + Oxaloacetate [periplasm] -> 2 H+ [cytosol] + Oxaloacetate [cytosol] | several | - | dctA-I [PP_1188] | -
OARGtex: Oxo arginine transport via diffusion  extracellular to periplasm | 2-Oxoarginine [extracellular space] <-> 2-Oxoarginine [periplasm] | several | - | - | -
OARGabcpp: Oxo arginine transport via ABC system  periplasm | 2-Oxoarginine [periplasm] + ATP [cytosol] + H2O [cytosol] -> 2-Oxoarginine [cytosol] + ADP [cytosol] + H+ [cytosol] + Phosphate [cytosol] | several | - | - | -
OCDCAtexi: Octadecanoate transport via facilitated irreversible diffusion (extracellular to periplasm) | Octadecanoate (n-C18:0) [extracellular space] -> Octadecanoate (n-C18:0) [periplasm] | several | - | PP_1689 | -
FACOAL180t2pp: Fatty-acid-CoA ligase (octadecanoate transport via vectoral Co-A coupling) | ATP [cytosol] + CoA [cytosol] + H+ [periplasm] + Octadecanoate (n-C18:0) [periplasm] -> AMP [cytosol] + H+ [cytosol] + Diphosphate [cytosol] + Stearoyl-CoA (n-C18:0CoA) [cytosol] | several | - | (fadD-I [PP_4549] or fadD-II [PP_4550]) or PP_2213 | -
OCDCEAtexi: Octadecenoate (n-C18:1) transport via facilitated irreversible diffusion (extracellular to periplasm) | Octadecenoate (n-C18:1) [extracellular space] -> Octadecenoate (n-C18:1) [periplasm] | several | - | PP_1689 | -
FACOAL181t2pp: Fatty-acid-CoA ligase (octadecenoate transport via vectoral Co-A coupling) | ATP [cytosol] + CoA [cytosol] + H+ [periplasm] + Octadecenoate (n-C18:1) [periplasm] -> AMP [cytosol] + H+ [cytosol] + Octadecenoyl-CoA (n-C18:1CoA) [cytosol] + Diphosphate [cytosol] | several | - | (fadD-I [PP_4549] or fadD-II [PP_4550]) or PP_2213 | -
OCTAtex: Octanoate transport via diffusion (extracellular to periplasm) | Octanoate (n-C8:0) [extracellular space] -> Octanoate (n-C8:0) [periplasm] | several | - | PP_1689 | -
FACOAL80t2pp: Fatty-acid-CoA ligase (octanoate transport via vectoral Co-A coupling) | ATP [cytosol] + CoA [cytosol] + H+ [periplasm] + Octanoate (n-C8:0) [periplasm] -> AMP [cytosol] + H+ [cytosol] + Octanoyl-CoA (n-C8:0CoA) [cytosol] + Diphosphate [cytosol] | several | - | (fadD-I [PP_4549] or fadD-II [PP_4550]) or PP_2213 | -
OROTtex: Orotate transport via diffusion (extracellular to periplasm) | Orotate [extracellular space] <-> Orotate [periplasm] | several | - | - | -
OROTt2_2pp: Orotate transport via proton symport (2 H) (periplasm) | 2 H+ [periplasm] + Orotate [periplasm] -> 2 H+ [cytosol] + Orotate [cytosol] | several | - | dctA-II [PP_2056] or dctA-III [PP_2255] | -
OSKTabcpp: O specific antigen  B band  Pputida transport via ABC system  periplasm | ATP [cytosol] + H2O [cytosol] + Undecaprenyl diphospho 2 acetamido 2 deoxy D quinovose [cytosol] -> ADP [cytosol] + H+ [cytosol] + Phosphate [cytosol] + Undecaprenyl diphospho 2 acetamido 2 deoxy D quinovose [periplasm] | several | - | PP_1778 and PP_1779 | -
OSKTpp: O specific antigen  B band  Pputida transport via flipase | Undecaprenyl diphospho 2 acetamido 2 deoxy D quinovose [cytosol] -> Undecaprenyl diphospho 2 acetamido 2 deoxy D quinovose [periplasm] | several | - | - | -
OXFOtex: Oxalate:Formate antiporter (extracellular to periplasm) | Oxalate [extracellular space] <-> Oxalate [periplasm] | several | - | - | -
OXAtpp: OxalateH antiporter  periplasm | H+ [cytosol] + Oxalate [periplasm] <-> H+ [periplasm] + Oxalate [cytosol] | several | - | - | -
PA120abcpp: Phosphatidate transport via ABC system (n-C12:0, periplasm) | ATP [cytosol] + H2O [cytosol] + 1,2-didodecanoyl-sn-glycerol 3-phosphate [cytosol] -> ADP [cytosol] + H+ [cytosol] + 1,2-didodecanoyl-sn-glycerol 3-phosphate [periplasm] + Phosphate [cytosol] | several | - | msbA [PP_4935] | -
PA160abcpp: Phosphatidate transport via ABC system (n-C16:0, periplasm) | ATP [cytosol] + H2O [cytosol] + 1,2-dihexadecanoyl-sn-glycerol 3-phosphate [cytosol] -> ADP [cytosol] + H+ [cytosol] + 1,2-dihexadecanoyl-sn-glycerol 3-phosphate [periplasm] + Phosphate [cytosol] | several | - | msbA [PP_4935] | -
PA161abcpp: Phosphatidate transport via ABC system (n-C16:1, periplasm) | ATP [cytosol] + H2O [cytosol] + 1,2-dihexadec-9-enoyl-sn-glycerol 3-phosphate [cytosol] -> ADP [cytosol] + H+ [cytosol] + 1,2-dihexadec-9-enoyl-sn-glycerol 3-phosphate [periplasm] + Phosphate [cytosol] | several | - | msbA [PP_4935] | -
PA180abcpp: Phosphatidate transport via ABC system (n-C18:0, periplasm) | ATP [cytosol] + H2O [cytosol] + 1,2-dioctadecanoyl-sn-glycerol 3-phosphate [cytosol] -> ADP [cytosol] + H+ [cytosol] + 1,2-dioctadecanoyl-sn-glycerol 3-phosphate [periplasm] + Phosphate [cytosol] | several | - | msbA [PP_4935] | -
PA181abcpp: Phosphatidate transport via ABC system (n-C18:1, periplasm) | ATP [cytosol] + H2O [cytosol] + 1,2-dioctadec-11-enoyl-sn-glycerol 3-phosphate [cytosol] -> ADP [cytosol] + H+ [cytosol] + 1,2-dioctadec-11-enoyl-sn-glycerol 3-phosphate [periplasm] + Phosphate [cytosol] | several | - | msbA [PP_4935] | -
PACALDtex: Phenethylacetaldehyde transport via diffusion (extracellular to periplasm) | Phenylacetaldehyde [extracellular space] <-> Phenylacetaldehyde [periplasm] | several | - | - | -
PACALtabcpp: Phenylacetaldehyde transport via ABC system  periplasm | ATP [cytosol] + H2O [cytosol] + Phenylacetaldehyde [periplasm] -> ADP [cytosol] + H+ [cytosol] + Phenylacetaldehyde [cytosol] + Phosphate [cytosol] | several | - | PP_3466 or (PP_2673 and PP_2676) | -
PACt1: Phenylacetic acid transport via outer membrane porin | Phenylacetic acid [extracellular space] <-> Phenylacetic acid [periplasm] | several | - | phaK [PP_3271] | -
PACt3: Phenylacetic acid transport via sodium symport MSF | Sodium [periplasm] + Phenylacetic acid [periplasm] <-> Sodium [cytosol] + Phenylacetic acid [cytosol] | several | - | actP-III [PP_3272] | -
PALGSKT: Prealginate biosynthesis from KT2440 | 5 GDP D mannuronate [cytosol] + H2O [cytosol] -> 5 GDP [cytosol] + 5 H+ [periplasm] + Prealginate KT2440 beta 1 4 linked copolymers of beta D mannuronic acid 5 units [periplasm] | several | - | alg44 [PP_1286] and alg8 [PP_1287] and algK [PP_1285] and algX [PP_1282] | -
ALGAC1: O Acetylation of Alginate  2 units   acetyl coa dependent | Acetyl-CoA [cytosol] + Prealginate KT2440 beta 1 4 linked copolymers of beta D mannuronic acid 5 units [periplasm] -> CoA [cytosol] + Polymer 5 units of D mannuronate 1units acetylated [periplasm] | several | - | algF [PP_1278] and algI [PP_1280] and algJ [PP_1279] | -
ALGAC2: O Acetylation of Alginate  2 units   acetyl coa dependent | 2 Acetyl-CoA [cytosol] + Prealginate KT2440 beta 1 4 linked copolymers of beta D mannuronic acid 5 units [periplasm] -> 2 CoA [cytosol] + Polymer 5 units of D mannuronate 2 units acetylated [periplasm] | several | - | algI [PP_1280] and algJ [PP_1279] | -
ALGAC3: O Acetylation of Alginate  3 units   acetyl coa dependent | 3 Acetyl-CoA [cytosol] + Prealginate KT2440 beta 1 4 linked copolymers of beta D mannuronic acid 5 units [periplasm] -> 3 CoA [cytosol] + Polymer 5 units of D mannuronate 3 units acetylated [periplasm] | several | - | algF [PP_1278] and algI [PP_1280] and algJ [PP_1279] | -
ALGAC4: O Acetylation of Alginate  4 units   acetyl coa dependent | 4 Acetyl-CoA [cytosol] + Prealginate KT2440 beta 1 4 linked copolymers of beta D mannuronic acid 5 units [periplasm] -> 4 CoA [cytosol] + Polymer 5 units of D mannuronate 4 units acetylated [periplasm] | several | - | algF [PP_1278] and algI [PP_1280] and algJ [PP_1279] | -
ALGAC5: O Acetylation of Alginate  5 units   acetyl coa dependent | 5 Acetyl-CoA [cytosol] + Prealginate KT2440 beta 1 4 linked copolymers of beta D mannuronic acid 5 units [periplasm] -> Alginate 5 units of D mannuronate completelly acetylated [periplasm] + 5 CoA [cytosol] | several | - | algF [PP_1278] and algI [PP_1280] and algJ [PP_1279] | -
ALGSex6: Alginate secretion  AlgE dependent | Alginate 5 units of D mannuronate completelly acetylated [periplasm] -> Alginate 5 units of D mannuronate completelly acetylated [extracellular space] | several | - | algE [PP_1284] | -
PE120abcpp: Phosphatidylethanolamine transport via ABC system (n-C12:0, periplasm) | ATP [cytosol] + H2O [cytosol] + Phosphatidylethanolamine (didodecanoyl, n-C12:0) [cytosol] -> ADP [cytosol] + H+ [cytosol] + Phosphatidylethanolamine (didodecanoyl, n-C12:0) [periplasm] + Phosphate [cytosol] | several | - | msbA [PP_4935] | -
PE140abcpp: Phosphatidylethanolamine transport via ABC system (n-C14:0, periplasm) | ATP [cytosol] + H2O [cytosol] + Phosphatidylethanolamine (ditetradecanoyl, n-C14:0) [cytosol] -> ADP [cytosol] + H+ [cytosol] + Phosphatidylethanolamine (ditetradecanoyl, n-C14:0) [periplasm] + Phosphate [cytosol] | several | - | msbA [PP_4935] | -
PE141abcpp: Phosphatidylethanolamine transport via ABC system (n-C14:1, periplasm) | ATP [cytosol] + H2O [cytosol] + Phosphatidylethanolamine (ditetradec-7-enoyl, n-C14:1) [cytosol] -> ADP [cytosol] + H+ [cytosol] + Phosphatidylethanolamine (ditetradec-7-enoyl, n-C14:1) [periplasm] + Phosphate [cytosol] | several | - | msbA [PP_4935] | -
PE160abcpp: Phosphatidylethanolamine transport via ABC system (n-C16:0, periplasm) | ATP [cytosol] + H2O [cytosol] + Phosphatidylethanolamine (dihexadecanoyl, n-C16:0) [cytosol] -> ADP [cytosol] + H+ [cytosol] + Phosphatidylethanolamine (dihexadecanoyl, n-C16:0) [periplasm] + Phosphate [cytosol] | several | - | msbA [PP_4935] | -
PE161abcpp: Phosphatidylethanolamine transport via ABC system (n-C16:1, periplasm) | ATP [cytosol] + H2O [cytosol] + Phosphatidylethanolamine (dihexadec-9enoyl, n-C16:1) [cytosol] -> ADP [cytosol] + H+ [cytosol] + Phosphatidylethanolamine (dihexadec-9enoyl, n-C16:1) [periplasm] + Phosphate [cytosol] | several | - | msbA [PP_4935] | -
PE180abcpp: Phosphatidylethanolamine transport via ABC system (n-C18:0, periplasm) | ATP [cytosol] + H2O [cytosol] + Phosphatidylethanolamine (dioctadecanoyl, n-C18:0) [cytosol] -> ADP [cytosol] + H+ [cytosol] + Phosphatidylethanolamine (dioctadecanoyl, n-C18:0) [periplasm] + Phosphate [cytosol] | several | - | msbA [PP_4935] | -
PE181abcpp: Phosphatidylethanolamine transport via ABC system (n-C18:1, periplasm) | ATP [cytosol] + H2O [cytosol] + Phosphatidylethanolamine (dioctadec-11-enoyl, n-C18:1) [cytosol] -> ADP [cytosol] + H+ [cytosol] + Phosphatidylethanolamine (dioctadec-11-enoyl, n-C18:1) [periplasm] + Phosphate [cytosol] | several | - | msbA [PP_4935] | -
PEAMNtex: Phenethylamine transport via diffusion (extracellular to periplasm) | Phenethylamine [extracellular space] <-> Phenethylamine [periplasm] | several | - | - | -
PEAtabcpp: Phenyl ethylamine transport via ABC system  periplasm | ATP [cytosol] + H2O [cytosol] + Phenethylamine [periplasm] -> ADP [cytosol] + H+ [cytosol] + Phenethylamine [cytosol] + Phosphate [cytosol] | several | - | PP_3466 | -
PENTSOtex: Pentasulfonate transport via diffusion  extracellular to periplasm | Pentanesulfonate [extracellular space] <-> Pentanesulfonate [periplasm] | several | - | oprE [PP_0234] | -
pentso3abcpp: Pentanesulfonate transport via ABC system  periplasm | ATP [cytosol] + H2O [cytosol] + Pentanesulfonate [periplasm] -> ADP [cytosol] + H+ [cytosol] + Pentanesulfonate [cytosol] + Phosphate [cytosol] | several | - | (ssuA [PP_0237] and ssuB [PP_0240] and ssuC [PP_0239]) or (tauA [PP_0233] and tauB-II [PP_0232] and tauC [PP_0231]) | -
PG120abcpp: Phosphatidylglycerol transport via ABC system (n-C12:0, periplasm) | ATP [cytosol] + H2O [cytosol] + Phosphatidylglycerol (didodecanoyl, n-C12:0) [cytosol] -> ADP [cytosol] + H+ [cytosol] + Phosphatidylglycerol (didodecanoyl, n-C12:0) [periplasm] + Phosphate [cytosol] | several | - | msbA [PP_4935] | -
PG140abcpp: Phosphatidylglycerol transport via ABC system (n-C14:0, periplasm) | ATP [cytosol] + H2O [cytosol] + Phosphatidylglycerol (ditetradecanoyl, n-C14:0) [cytosol] -> ADP [cytosol] + H+ [cytosol] + Phosphatidylglycerol (ditetradecanoyl, n-C14:0) [periplasm] + Phosphate [cytosol] | several | - | msbA [PP_4935] | -
PG141abcpp: Phosphatidylglycerol transport via ABC system (n-C14:1, periplasm) | ATP [cytosol] + H2O [cytosol] + Phosphatidylglycerol (ditetradec-7-enoyl, n-C14:1) [cytosol] -> ADP [cytosol] + H+ [cytosol] + Phosphatidylglycerol (ditetradec-7-enoyl, n-C14:1) [periplasm] + Phosphate [cytosol] | several | - | msbA [PP_4935] | -
PG160abcpp: Phosphatidylglycerol transport via ABC system (n-C16:0, periplasm) | ATP [cytosol] + H2O [cytosol] + Phosphatidylglycerol (dihexadecanoyl, n-C16:0) [cytosol] -> ADP [cytosol] + H+ [cytosol] + Phosphatidylglycerol (dihexadecanoyl, n-C16:0) [periplasm] + Phosphate [cytosol] | several | - | msbA [PP_4935] | -
PG161abcpp: Phosphatidylglycerol transport via ABC system (n-C16:1, periplasm) | ATP [cytosol] + H2O [cytosol] + Phosphatidylglycerol (dihexadec-9-enoyl, n-C16:1) [cytosol] -> ADP [cytosol] + H+ [cytosol] + Phosphatidylglycerol (dihexadec-9-enoyl, n-C16:1) [periplasm] + Phosphate [cytosol] | several | - | msbA [PP_4935] | -
PG180abcpp: Phosphatidylglycerol transport via ABC system (n-C18:0, periplasm) | ATP [cytosol] + H2O [cytosol] + Phosphatidylglycerol (dioctadecanoyl, n-C18:0) [cytosol] -> ADP [cytosol] + H+ [cytosol] + Phosphatidylglycerol (dioctadecanoyl, n-C18:0) [periplasm] + Phosphate [cytosol] | several | - | msbA [PP_4935] | -
PG181abcpp: Phosphatidylglycerol transport via ABC system (n-C18:1, periplasm) | ATP [cytosol] + H2O [cytosol] + Phosphatidylglycerol (dioctadec-11-enoyl, n-C18:1) [cytosol] -> ADP [cytosol] + H+ [cytosol] + Phosphatidylglycerol (dioctadec-11-enoyl, n-C18:1) [periplasm] + Phosphate [cytosol] | several | - | msbA [PP_4935] | -
PGP120abcpp: Phosphatidylglycerophosphate transport via ABC system (n-C12:0, periplasm) | ATP [cytosol] + H2O [cytosol] + Phosphatidylglycerophosphate (didodecanoyl, n-C12:0) [cytosol] -> ADP [cytosol] + H+ [cytosol] + Phosphatidylglycerophosphate (didodecanoyl, n-C12:0) [periplasm] + Phosphate [cytosol] | several | - | msbA [PP_4935] | -
PGP140abcpp: Phosphatidylglycerophosphate transport via ABC system (n-C14:0, periplasm) | ATP [cytosol] + H2O [cytosol] + Phosphatidylglycerophosphate (ditetradecanoyl, n-C14:0) [cytosol] -> ADP [cytosol] + H+ [cytosol] + Phosphatidylglycerophosphate (ditetradecanoyl, n-C14:0) [periplasm] + Phosphate [cytosol] | several | - | msbA [PP_4935] | -
PGP141abcpp: Phosphatidylglycerophosphate transport via ABC system (n-C14:1, periplasm) | ATP [cytosol] + H2O [cytosol] + Phosphatidylglycerophosphate (ditetradec-7-enoyl, n-C14:1) [cytosol] -> ADP [cytosol] + H+ [cytosol] + Phosphatidylglycerophosphate (ditetradec-7-enoyl, n-C14:1) [periplasm] + Phosphate [cytosol] | several | - | msbA [PP_4935] | -
PGP160abcpp: Phosphatidylglycerophosphate transport via ABC system (n-C16:0, periplasm) | ATP [cytosol] + H2O [cytosol] + Phosphatidylglycerophosphate (dihexadecanoyl, n-C16:0) [cytosol] -> ADP [cytosol] + H+ [cytosol] + Phosphatidylglycerophosphate (dihexadecanoyl, n-C16:0) [periplasm] + Phosphate [cytosol] | several | - | msbA [PP_4935] | -
PGP161abcpp: Phosphatidylglycerophosphate transport via ABC system (n-C16:1, periplasm) | ATP [cytosol] + H2O [cytosol] + Phosphatidylglycerophosphate (dihexadec-9-enoyl, n-C16:1) [cytosol] -> ADP [cytosol] + H+ [cytosol] + Phosphatidylglycerophosphate (dihexadec-9-enoyl, n-C16:1) [periplasm] + Phosphate [cytosol] | several | - | msbA [PP_4935] | -
PGP180abcpp: Phosphatidylglycerophosphate transport via ABC system (n-C18:0, periplasm) | ATP [cytosol] + H2O [cytosol] + Phosphatidylglycerophosphate (dioctadecanoyl, n-C18:0) [cytosol] -> ADP [cytosol] + H+ [cytosol] + Phosphatidylglycerophosphate (dioctadecanoyl, n-C18:0) [periplasm] + Phosphate [cytosol] | several | - | msbA [PP_4935] | -
PGP181abcpp: Phosphatidylglycerophosphate transport via ABC system (n-C18:1, periplasm) | ATP [cytosol] + H2O [cytosol] + Phosphatidylglycerophosphate (dioctadec-11-enoyl, n-C18:1) [cytosol] -> ADP [cytosol] + H+ [cytosol] + Phosphatidylglycerophosphate (dioctadec-11-enoyl, n-C18:1) [periplasm] + Phosphate [cytosol] | several | - | msbA [PP_4935] | -
PHEDCAtexi: 1  Phenyldecanoic acid transport via diffusion  extracellular to periplasm | 10 Phenyldecanoic acid [extracellular space] -> 10 Phenyldecanoic acid [periplasm] | several | - | PP_1689 | -
FACOALP100t2pp: Fatty acid  CoA ligase  Phenyl decanoate transport via vectoral Co A coupling | ATP [cytosol] + CoA [cytosol] + H+ [periplasm] + 10 Phenyldecanoic acid [periplasm] -> AMP [cytosol] + H+ [cytosol] + Phenyl Decanoyl CoA Phe C100CoA [cytosol] + Diphosphate [cytosol] | several | - | (fadD-I [PP_4549] or fadD-II [PP_4550]) or PP_2213 | -
PHEHPAtexi: 7 Phenylheptanoic acid transport via diffusion  extracellular to periplasm | 7 Phenylheptanoic acid [extracellular space] -> 7 Phenylheptanoic acid [periplasm] | several | - | PP_1689 | -
FACOALP70t2pp: Fatty acid  CoA ligase  Phenyl heptanoate transport via vectoral Co A coupling | ATP [cytosol] + CoA [cytosol] + H+ [periplasm] + 7 Phenylheptanoic acid [periplasm] -> AMP [cytosol] + H+ [cytosol] + Phenyl Heptanoyl CoA Phe C70CoA [cytosol] + Diphosphate [cytosol] | several | - | (fadD-I [PP_4549] or fadD-II [PP_4550]) or PP_2213 | -
PHEHXAtexi: 6 Phenylhexanoic transport via diffusion  extracellular to periplasm | 6 Phenylhexanoic acid [extracellular space] -> 6 Phenylhexanoic acid [periplasm] | several | - | PP_1689 | -
FACOALP60t2pp: Fatty acid  CoA ligase  Phenyl hexanoate transport via vectoral Co A coupling | ATP [cytosol] + CoA [cytosol] + H+ [periplasm] + 6 Phenylhexanoic acid [periplasm] -> AMP [cytosol] + H+ [cytosol] + Phenyl Hexanoyl CoA Phe C160CoA [cytosol] + Diphosphate [cytosol] | several | - | (fadD-I [PP_4549] or fadD-II [PP_4550]) or PP_2213 | -
PHENONAtexi: 9 Phenylnonanoic acid transport via diffusion  extracellular to periplasm | 9 Phenylnonanoic acid [extracellular space] -> 9 Phenylnonanoic acid [periplasm] | several | - | PP_1689 | -
FACOALP90t2pp: Fatty acid  CoA ligase  Phenyl nonanoate transport via vectoral Co A coupling | ATP [cytosol] + CoA [cytosol] + H+ [periplasm] + 9 Phenylnonanoic acid [periplasm] -> AMP [cytosol] + H+ [cytosol] + Phenyl nonanoyl CoA Phe C90CoA [cytosol] + Diphosphate [cytosol] | several | - | (fadD-I [PP_4549] or fadD-II [PP_4550]) or PP_2213 | -
PHEOCTAtexi: 8 Phenyloctanoic acid transport via diffusion  extracellular to periplasm | 8 Phenyloctanoic acid [extracellular space] -> 8 Phenyloctanoic acid [periplasm] | several | - | PP_1689 | -
FACOALP80t2pp: Fatty acid  CoA ligase  Phenyl octanoate transport via vectoral Co A coupling | ATP [cytosol] + CoA [cytosol] + H+ [periplasm] + 8 Phenyloctanoic acid [periplasm] -> AMP [cytosol] + H+ [cytosol] + Phenyl Octanoyl CoA Phe C80CoA [cytosol] + Diphosphate [cytosol] | several | - | (fadD-I [PP_4549] or fadD-II [PP_4550]) or PP_2213 | -
PHEPTtexi: 5 Phenylvaleric acid transport via diffusion  extracellular to periplasm | 5 phenylvaleric acid [extracellular space] -> 5 phenylvaleric acid [periplasm] | several | - | PP_1689 | -
FACOALP50t2pp: Fatty acid  CoA ligase  Phenyl pentanoate transport via vectoral Co A coupling | ATP [cytosol] + CoA [cytosol] + H+ [periplasm] + 5 phenylvaleric acid [periplasm] -> AMP [cytosol] + H+ [cytosol] + Diphosphate [cytosol] + Phenyl Pentanoyl CoA Phe C50CoA [cytosol] | several | - | (fadD-I [PP_4549] or fadD-II [PP_4550]) or PP_2213 | -
PHEtex: L-phenylalanine transport via diffusion (extracellular to periplasm) | L-Phenylalanine [extracellular space] <-> L-Phenylalanine [periplasm] | several | - | - | -
PHEt2rpp: L-phenylalanine reversible transport via proton symport (periplasm) | H+ [periplasm] + L-Phenylalanine [periplasm] <-> H+ [cytosol] + L-Phenylalanine [cytosol] | several | - | yhhS [PP_4492] or aroP-II [PP_4495] or aroP-I [PP_0927] | -
PHPYRtex: Phenyl pyruvate transport ex    pp | Phenylpyruvate [extracellular space] <-> Phenylpyruvate [periplasm] | several | - | - | -
PHPYRtpp: Phenylpyruvate transport in via proton symport | H+ [periplasm] + Phenylpyruvate [periplasm] <-> H+ [cytosol] + Phenylpyruvate [cytosol] | several | - | - | -
PIt2rpp: Phosphate reversible transport via symport (periplasm) | H+ [periplasm] + Phosphate [periplasm] <-> H+ [cytosol] + Phosphate [cytosol] | several | - | pitB [PP_1373] or PP_4103 | -
PIt7ipp: Phosphate transport in via three Na+ symporter (periplasm) | 3 Sodium [periplasm] + Phosphate [periplasm] -> 3 Sodium [cytosol] + Phosphate [cytosol] | several | - | yjbB [PP_0145] | - Closed in the default model.
PItex: Phosphate transport via diffusion (extracellular to periplasm) | Phosphate [extracellular space] <-> Phosphate [periplasm] | several | - | oprP [PP_0037] | -
PIuabcpp: Phosphate transport via ABC system (uptake, periplasm) | ATP [cytosol] + H2O [cytosol] + Phosphate [periplasm] -> ADP [cytosol] + H+ [cytosol] + 2 Phosphate [cytosol] | several | 3.6.3.27 | (pstA [PP_2658] and pstB-I [PP_2659] and pstC [PP_2657] and pstS [PP_2656]) or (PP_5327 and pstB-II [PP_5326] and PP_5328 and PP_5329) | -